MNXR205237: reaction in the MetaNetX namespace

Reaction: (5Z,8Z,11Z,14Z)-eicosatetraenoate + O2 = 8S-Hydoperoxy-5Z,9E,11Z,14Z-Eicosatetraenoic Acid
Mass and charge balanced.
Compounds:
- (5Z,8Z,11Z,14Z)-eicosatetraenoate (MNXM1107770; chebi:32395), C20H31O2, charge -1, SMILES CCCCC/C=C\C/C=C\C/C=C\C/C=C\CCCC(=O)[O-]
- O2 (MNXM735438; chebi:15379), O2, charge 0, SMILES O=O
- 8S-Hydoperoxy-5Z,9E,11Z,14Z-Eicosatetraenoic Acid (MNXM1560534; vmhM:M01203), C20H31O4, charge -1, SMILES CCCCC/C=C\C/C=C\C=C\[C@H](C/C=C/CCCC(=O)[O-])OO

The same reaction in each source database:
- VMH HMR_1062: O2 + arachidonate => 8S-Hydoperoxy-5Z,9E,11Z,14Z-Eicosatetraenoic Acid
